Pathway figure: Wnt Moves Beyond the Canon
Paper: Wnt Moves Beyond the Canon. Bruce Bowerman. Science. 2008 Apr 18;320(5874):327-328. PMC4631219, Figure
Possible Homo sapiens genes, matched automatically to the figure's text: RAB4A, FZD9, CXCL1, CXCL13, FZD6, FZD8, CXCL2, CXCL3, RHOB, CXCL11, CXCL10, CXCL12, FZD10, CXCL14, CXCL8, CXCL9, PF4, WNT5A, CXCL5, FZD7, FZD1, FZD5, FZD3, CXCL6, PPBP, FZD2, FZD4

Caption: Exposure of a melanoma cell to Wnt5a and a gradient of the chemokine CXCL12 polarizes the localization of the cell adhesion protein MCAM and the cytoskeleton (actomyosin) to overlapping regions that are distal to the Golgi, promoting migration toward the chemokine source. Wnt5a stimulates a noncanonical signaling pathway to elicit this response.
